Procedures of construction and screening of RBS libraries tailored for aroG, aroB, aroD and aroE
Ribosome binding site libraries and pathway modules for shikimic acid synthesis with Corynebacterium glutamicum. Bo Zhang, et al. Microb Cell Fact. 2015;14:71. PMC4453273, F2

Procedures of construction and screening of RBS libraries tailored for aroG, aroB, aroD and aroE. Numbers of RBS sequences in each library are represented by the clone numbers of E. coli or C. glutamicum
